# Autophagic ferritin degradation complex
Organism: Homo sapiens
Complex Portal accession: CPX-14323
Also called: NCOA4-mediated ferritin regulation complex; ARA70-FTL-FTH1 complex; ELE1-FTL-FTH1 complex; FTL-FTH1-RFG complex

Complex formed between NCOA4 and the iron-binding ferritin complex (CPX-26673), directing it to autolysosomes to undergo ferritinophagy (a ferritin-selective autophagy process). Ferritin degradation enables the controlled release and reuse of iron, maintaining iron homeostasis. Iron is released into the labile iron pool, where it is used for essential cellular functions such as DNA synthesis, mitochondrial respiration, and erythropoiesis. The process is tightly regulated and plays a vital role in maintaining iron balance, especially during periods of iron deficiency. When ferritinophagy is disrupted, it can lead to either iron accumulation or depletion.

Properties: Specific binding of NCOA4 to FTH1 is mediated via Arg23 in the C-terminus of FTH1. Within NCOA4, Ile489 and Trp497 have been identified as key residues contributing to this interaction. The stoichiometry of the NCOA4:FTH1 interaction or that of the NCOA4-ferritin complex is unclear. Howover, dimerization or oligomerization of NCOA4 is thought to be necessary for the formation of biomolecular condensates, which are essential for the efficient delivery of ferritin to lysosomes and its subsequent degradation.

Gene Ontology: intracellular iron ion homeostasis (GO:0006879); autophagy (GO:0006914); erythrocyte differentiation (GO:0030218); autolysosome (GO:0044754)

Components:
the complex FTH1-FTL, Ferritin complex (CPX-26673), 1 copy
NCOA4 (Nuclear receptor coactivator 4, UniProt Q13772), 2 copies

All protein subunits: FTH1, FTL, NCOA4
PDB structures: 8QU9
EMDB maps: EMD-18658
hu.MAP: huMAP3_03349.1
Evidence: physical interaction evidence used in manual assertion (ECO:0000353); intact:EBI-61254644
References: PMID 38714719, PMID 25327288, PMID 26776506, PMID 24695223, PMID 30360520